Organism: Homo sapiens

Regulation collected from pathway and interaction resources:
1. FOXP3 (Forkhead box protein P3) regulates transcription of [this gene product] [HTRIdb; PMID 20554955]
2. Binding partners, no direction known: ACTL6A [InnateDB, SPIKE; PMID 14966270, 17145710]; DMAP1 [HINT, InnateDB; PMID 14966270, 26496610, 33961781]; EPC1 [HINT, InnateDB; PMID 14966270, 27153538]; KAT5 [BioGRID, InnateDB; PMID 30804473, 14966270]; MORF4L1 [HINT, InnateDB; PMID 14966270, 33961781]; MRGBP [HINT, SPIKE; PMID 15647280, 16230350, 26496610, 33961781, 17145710]; RUVBL1 [HINT, InnateDB; PMID 14966270, 26496610, 33961781, 35271311]; RUVBL2 [HINT, SPIKE; PMID 16230350, 26496610, 33961781, 35271311, 17145710]; TRRAP [HINT, InnateDB; PMID 14966270, 26496610, 35271311]; VPS72 [HINT, SPIKE; PMID 15647280, 26496610, 17145710]

Intercellular roles and location: intracellular

Target: ING3
Identifier: Q9NXR8
Protein name: Inhibitor of growth protein 3